Candidate Homo sapiens genes, from OCR of the figure and alias matching: DDB2, XPC, CETN2, XPA, ERCC1, POLK, POLE, PCNA, XRCC1, LIG3

Caption: Diagrammatic summary of the dinoflagellate orthologues predicted in the nucleotide excision repair pathway. The ellipses filled with grey color mean the absence of putative dinoflagellate orthologues in the searched transcriptomes. The other colors in ellipses indicate the presence of putative dinoflagellate orthologues.
Paper: DNA Damage Response Pathways in Dinoflagellates. Chongping Li, et al. Microorganisms. 2019 Jul;7(7):191. PMC6680887, Figure 4
Pathway figure: Diagrammatic summary of the dinoflagellate orthologues predicted in the nucleotide excision repair pathway
